Organism: Pseudomonas aeruginosa PAO1
Source: PAMDB

## Proteins
kynurenine formamidase, KynB (kynB, PA2081); glutaryl-CoA dehydrogenase (gcdH, PA0447); Acetyl-CoA acetyltransferase (atoB, PA2001)

## Metabolites
Hydrogen ion; Water; NADH; NADPH; NAD+; Oxygen; NADP+; coenzyme A; Carbon dioxide; formate; acetyl-CoA; crotonyl-CoA; acetoacetyl-CoA; L-Alanine; (E)-glutaconyl-CoA; glutaryl-CoA; (S)-3-hydroxybutanoyl-CoA; 3-hydroxyanthranilate; L-Tryptophan; L-kynurenine; aminocarboxymuconate semialdehyde; N-formylkynurenine; 3-hydroxy-L-kynurenine

Pathway: L-tryptophan degradation III (eukaryotic) (TRYPTOPHAN-DEGRADATION-1)